Regulated entity: GNA12 (part 1 of 2)
Type: protein
Organism: Homo sapiens
Identifier: Q03113
Protein name: Guanine nucleotide-binding protein subunit alpha-12

Curated causal relations that act on it:
1. ADGRG1 (Adhesion G protein-coupled receptor G1) up-regulates the activity of GNA12 by binding.
  Evidence (PMID 31515243; Homo sapiens, brain): Binding of collagen III to ADGRG1 provides a canonical example of adhesion GPCR interactions with ECM proteins (Luo et al., 2011). Identified by an in vitro biotinylation/proteomics approach, extracellular interactions with collagen III were subsequently proven capable of activating ADGRG1-mediated signaling via Gα12/13 followed by RhoA activation to regulate corticogenesis
2. ADORA2A (Adenosine receptor A2a) up-regulates the activity of GNA12 by binding.
  Evidence (PMID 35302493; Homo sapiens, HEK-293A cell; Subtype(s): G12; Source: Bouvier; Cell line: HEK293T (Bouvier); % of 1' G protein subtype (GproteinDb merged): 99%): This study describes the development and validation of a genetically encoded ebBRET-based biosensor platform allowing live-cell mapping of GPCR-G protein coupling preferences covering 12 heterotrimeric G proteins. Profiling of 100 therapeutically relevant human GPCRs resulted in 1500 pathway-specific concentration-response curves and revealed a great diversity of coupling profiles ranging from exquisite selectivity to broad promiscuity.In our dataset, which is the first using unmodified GPCRs and Gα proteins (except for Gs), 29% of the receptors coupled to only one family, whereas others displayed more promiscuity by coupling to 2, 3, or 4 families (36%, 25%, and 10%, respectively).
3. ADRA2A (Alpha-2A adrenergic receptor) up-regulates the activity of GNA12 by binding.
  Evidence (PMID 35302493; Homo sapiens, HEK-293A cell; Subtype(s): G12; Source: Bouvier; Cell line: HEK293T (Bouvier); % of 1' G protein subtype (GproteinDb merged): 19%): This study describes the development and validation of a genetically encoded ebBRET-based biosensor platform allowing live-cell mapping of GPCR-G protein coupling preferences covering 12 heterotrimeric G proteins. Profiling of 100 therapeutically relevant human GPCRs resulted in 1500 pathway-specific concentration-response curves and revealed a great diversity of coupling profiles ranging from exquisite selectivity to broad promiscuity.In our dataset, which is the first using unmodified GPCRs and Gα proteins (except for Gs), 29% of the receptors coupled to only one family, whereas others displayed more promiscuity by coupling to 2, 3, or 4 families (36%, 25%, and 10%, respectively).
4. ADRA2B (Alpha-2B adrenergic receptor) up-regulates the activity of GNA12 by binding.
  Evidence (PMID 31160049; Homo sapiens, HEK-293A cell; GPCR-Ga dataset): Here we systematically quantified ligand-induced interactions between 148 GPCRs and all 11 unique G alpha subunit C-termini. For each receptor, we probed chimeric G alpha subunit activation via a transforming growth factor-alpha (TGF alpha) shedding response in HEK293 cells lacking endogenous Gq/11- and G12/13- signaling.   We defined positive coupling if any member of the subfamily scored LogRAi ≥ -1 and negative coupling if all of the members scored LogRAi < -1 (Figure 3A-B). ROC analysis gives AUC = 0.78 (Figure S4A) when considering high-confidence known coupling data and suggested a threshold of LogRAi ≥ -1.0 for defining true couplings.   The score associated to this interaction has a LogRAi ≥ -1.0.
5. ADRB1 (Beta-1 adrenergic receptor) up-regulates the activity of GNA12 by binding.
  Evidence (PMID 35302493; Homo sapiens, HEK-293A cell; Subtype(s): G12; Source: Bouvier; Cell line: HEK293T (Bouvier); % of 1' G protein subtype (GproteinDb merged): 57%): This study describes the development and validation of a genetically encoded ebBRET-based biosensor platform allowing live-cell mapping of GPCR-G protein coupling preferences covering 12 heterotrimeric G proteins. Profiling of 100 therapeutically relevant human GPCRs resulted in 1500 pathway-specific concentration-response curves and revealed a great diversity of coupling profiles ranging from exquisite selectivity to broad promiscuity.In our dataset, which is the first using unmodified GPCRs and Gα proteins (except for Gs), 29% of the receptors coupled to only one family, whereas others displayed more promiscuity by coupling to 2, 3, or 4 families (36%, 25%, and 10%, respectively).
6. AGTR1 (Type-1 angiotensin II receptor) up-regulates the activity of GNA12 by binding.
  Evidence (PMID 35302493; Homo sapiens, HEK-293A cell; Subtype(s): G12; Source: Bouvier; Cell line: HEK293T (Bouvier); % of 1' G protein subtype (GproteinDb merged): 31%): This study describes the development and validation of a genetically encoded ebBRET-based biosensor platform allowing live-cell mapping of GPCR-G protein coupling preferences covering 12 heterotrimeric G proteins. Profiling of 100 therapeutically relevant human GPCRs resulted in 1500 pathway-specific concentration-response curves and revealed a great diversity of coupling profiles ranging from exquisite selectivity to broad promiscuity.In our dataset, which is the first using unmodified GPCRs and Gα proteins (except for Gs), 29% of the receptors coupled to only one family, whereas others displayed more promiscuity by coupling to 2, 3, or 4 families (36%, 25%, and 10%, respectively).
7. APLNR (Apelin receptor) up-regulates the activity of GNA12 by binding.
  Evidence (PMID 35302493; Homo sapiens, HEK-293A cell; Subtype(s): G12; Source: Bouvier; Cell line: HEK293T (Bouvier); % of 1' G protein subtype (GproteinDb merged): 72%): This study describes the development and validation of a genetically encoded ebBRET-based biosensor platform allowing live-cell mapping of GPCR-G protein coupling preferences covering 12 heterotrimeric G proteins. Profiling of 100 therapeutically relevant human GPCRs resulted in 1500 pathway-specific concentration-response curves and revealed a great diversity of coupling profiles ranging from exquisite selectivity to broad promiscuity.In our dataset, which is the first using unmodified GPCRs and Gα proteins (except for Gs), 29% of the receptors coupled to only one family, whereas others displayed more promiscuity by coupling to 2, 3, or 4 families (36%, 25%, and 10%, respectively).
8. BDKRB2 (B2 bradykinin receptor) up-regulates the activity of GNA12 by binding.
  Evidence (PMID 35302493; Homo sapiens, HEK-293A cell; Subtype(s): G12; Source: Bouvier; Cell line: HEK293T (Bouvier); % of 1' G protein subtype (GproteinDb merged): 98%): This study describes the development and validation of a genetically encoded ebBRET-based biosensor platform allowing live-cell mapping of GPCR-G protein coupling preferences covering 12 heterotrimeric G proteins. Profiling of 100 therapeutically relevant human GPCRs resulted in 1500 pathway-specific concentration-response curves and revealed a great diversity of coupling profiles ranging from exquisite selectivity to broad promiscuity.In our dataset, which is the first using unmodified GPCRs and Gα proteins (except for Gs), 29% of the receptors coupled to only one family, whereas others displayed more promiscuity by coupling to 2, 3, or 4 families (36%, 25%, and 10%, respectively).
  Evidence (PMID 31160049; Homo sapiens, HEK-293A cell; GPCR-Ga dataset): Here we systematically quantified ligand-induced interactions between 148 GPCRs and all 11 unique G alpha subunit C-termini. For each receptor, we probed chimeric G alpha subunit activation via a transforming growth factor-alpha (TGF alpha) shedding response in HEK293 cells lacking endogenous Gq/11- and G12/13- signaling.   We defined positive coupling if any member of the subfamily scored LogRAi ≥ -1 and negative coupling if all of the members scored LogRAi < -1 (Figure 3A-B). ROC analysis gives AUC = 0.78 (Figure S4A) when considering high-confidence known coupling data and suggested a threshold of LogRAi ≥ -1.0 for defining true couplings.   The score associated to this interaction has a LogRAi ≥ -1.0.
9. CALCR (Calcitonin receptor) up-regulates the activity of GNA12 by binding.
  Evidence (PMID 35302493; Homo sapiens, HEK-293A cell; Subtype(s): G12; Source: Bouvier; Cell line: HEK293T (Bouvier); % of 1' G protein subtype (GproteinDb merged): 93%): This study describes the development and validation of a genetically encoded ebBRET-based biosensor platform allowing live-cell mapping of GPCR-G protein coupling preferences covering 12 heterotrimeric G proteins. Profiling of 100 therapeutically relevant human GPCRs resulted in 1500 pathway-specific concentration-response curves and revealed a great diversity of coupling profiles ranging from exquisite selectivity to broad promiscuity.In our dataset, which is the first using unmodified GPCRs and Gα proteins (except for Gs), 29% of the receptors coupled to only one family, whereas others displayed more promiscuity by coupling to 2, 3, or 4 families (36%, 25%, and 10%, respectively).
10. CCKAR (Cholecystokinin receptor type A) up-regulates the activity of GNA12 by binding.
  Evidence (PMID 12853286; Mus, NIH-3T3 cell): Our studies indi-cate that CCK-A receptors inserted into NIH3T3 cellsalso activate RhoA through G12/13
  Evidence (PMID 35302493; Homo sapiens, HEK-293A cell; Subtype(s): G12; Source: Bouvier; Cell line: HEK293T (Bouvier); % of 1' G protein subtype (GproteinDb merged): 100%): This study describes the development and validation of a genetically encoded ebBRET-based biosensor platform allowing live-cell mapping of GPCR-G protein coupling preferences covering 12 heterotrimeric G proteins. Profiling of 100 therapeutically relevant human GPCRs resulted in 1500 pathway-specific concentration-response curves and revealed a great diversity of coupling profiles ranging from exquisite selectivity to broad promiscuity.In our dataset, which is the first using unmodified GPCRs and Gα proteins (except for Gs), 29% of the receptors coupled to only one family, whereas others displayed more promiscuity by coupling to 2, 3, or 4 families (36%, 25%, and 10%, respectively).
11. CCR6 (C-C chemokine receptor type 6) up-regulates the activity of GNA12 by binding.
  Evidence (PMID 35302493; Homo sapiens, HEK-293A cell; Subtype(s): G12; Source: Bouvier; Cell line: HEK293T (Bouvier); % of 1' G protein subtype (GproteinDb merged): 100%): This study describes the development and validation of a genetically encoded ebBRET-based biosensor platform allowing live-cell mapping of GPCR-G protein coupling preferences covering 12 heterotrimeric G proteins. Profiling of 100 therapeutically relevant human GPCRs resulted in 1500 pathway-specific concentration-response curves and revealed a great diversity of coupling profiles ranging from exquisite selectivity to broad promiscuity.In our dataset, which is the first using unmodified GPCRs and Gα proteins (except for Gs), 29% of the receptors coupled to only one family, whereas others displayed more promiscuity by coupling to 2, 3, or 4 families (36%, 25%, and 10%, respectively).
12. CNR1 (Cannabinoid receptor 1) up-regulates the activity of GNA12 by binding.
  Evidence (PMID 31160049; Homo sapiens, HEK-293A cell; GPCR-Ga dataset): Here we systematically quantified ligand-induced interactions between 148 GPCRs and all 11 unique G alpha subunit C-termini. For each receptor, we probed chimeric G alpha subunit activation via a transforming growth factor-alpha (TGF alpha) shedding response in HEK293 cells lacking endogenous Gq/11- and G12/13- signaling.   We defined positive coupling if any member of the subfamily scored LogRAi ≥ -1 and negative coupling if all of the members scored LogRAi < -1 (Figure 3A-B). ROC analysis gives AUC = 0.78 (Figure S4A) when considering high-confidence known coupling data and suggested a threshold of LogRAi ≥ -1.0 for defining true couplings.   The score associated to this interaction has a LogRAi ≥ -1.0.
  Evidence (PMID 35302493; Homo sapiens, HEK-293A cell; Subtype(s): G12; Source: Bouvier, Lambert; Cell line: HEK293T (Bouvier); HEK293 (Lambert); % of 1' G protein subtype (GproteinDb merged): 58%): This study describes the development and validation of a genetically encoded ebBRET-based biosensor platform allowing live-cell mapping of GPCR-G protein coupling preferences covering 12 heterotrimeric G proteins. Profiling of 100 therapeutically relevant human GPCRs resulted in 1500 pathway-specific concentration-response curves and revealed a great diversity of coupling profiles ranging from exquisite selectivity to broad promiscuity.In our dataset, which is the first using unmodified GPCRs and Gα proteins (except for Gs), 29% of the receptors coupled to only one family, whereas others displayed more promiscuity by coupling to 2, 3, or 4 families (36%, 25%, and 10%, respectively).
13. CRHR1 (Corticotropin-releasing hormone receptor 1) up-regulates the activity of GNA12 by binding.
  Evidence (PMID 35302493; Homo sapiens, HEK-293A cell; Subtype(s): G12; Source: Bouvier; Cell line: HEK293T (Bouvier); % of 1' G protein subtype (GproteinDb merged): 92%): This study describes the development and validation of a genetically encoded ebBRET-based biosensor platform allowing live-cell mapping of GPCR-G protein coupling preferences covering 12 heterotrimeric G proteins. Profiling of 100 therapeutically relevant human GPCRs resulted in 1500 pathway-specific concentration-response curves and revealed a great diversity of coupling profiles ranging from exquisite selectivity to broad promiscuity.In our dataset, which is the first using unmodified GPCRs and Gα proteins (except for Gs), 29% of the receptors coupled to only one family, whereas others displayed more promiscuity by coupling to 2, 3, or 4 families (36%, 25%, and 10%, respectively).
14. CYSLTR2 (Cysteinyl leukotriene receptor 2) up-regulates the activity of GNA12 by binding.
  Evidence (PMID 35302493; Homo sapiens, HEK-293A cell; Subtype(s): G12; Source: Bouvier; Cell line: HEK293T (Bouvier); % of 1' G protein subtype (GproteinDb merged): 94%): This study describes the development and validation of a genetically encoded ebBRET-based biosensor platform allowing live-cell mapping of GPCR-G protein coupling preferences covering 12 heterotrimeric G proteins. Profiling of 100 therapeutically relevant human GPCRs resulted in 1500 pathway-specific concentration-response curves and revealed a great diversity of coupling profiles ranging from exquisite selectivity to broad promiscuity.In our dataset, which is the first using unmodified GPCRs and Gα proteins (except for Gs), 29% of the receptors coupled to only one family, whereas others displayed more promiscuity by coupling to 2, 3, or 4 families (36%, 25%, and 10%, respectively).
15. EDNRA (Endothelin-1 receptor) up-regulates the activity of GNA12 by binding.
  Evidence (PMID 31142646; Homo sapiens, HEK-293A cell; Subtype(s): Gi1; Source: Bouvier, Lambert; Cell line: HEK293T (Bouvier); HEK293 (Lambert); % of 1' G protein subtype (GproteinDb merged): 98%): Here, we directly assess coupling between 14 representative GPCRs and 16 Gα subunits, including one wild-type Gα subunit from each of the four families and 12 chimeras with exchanged C termini. We use a sensitive bioluminescence resonance energy transfer (BRET) assay that provides control over both ligand and nucleotide binding, and allows direct comparison across G protein families. We find that the Gs- and Gq-coupled receptors we studied are relatively promiscuous and always couple to some extent to Gi1 heterotrimers. In contrast, Gi-coupled receptors are more selective. Our results with Gα subunit chimeras show that the Gα C terminus is important for coupling selectivity, but no more so than the Gα subunit core.
  Evidence (PMID 35302493; Homo sapiens, HEK-293A cell; Subtype(s): G12; Source: Bouvier, Lambert; Cell line: HEK293T (Bouvier); HEK293 (Lambert); % of 1' G protein subtype (GproteinDb merged): 45%): This study describes the development and validation of a genetically encoded ebBRET-based biosensor platform allowing live-cell mapping of GPCR-G protein coupling preferences covering 12 heterotrimeric G proteins. Profiling of 100 therapeutically relevant human GPCRs resulted in 1500 pathway-specific concentration-response curves and revealed a great diversity of coupling profiles ranging from exquisite selectivity to broad promiscuity.In our dataset, which is the first using unmodified GPCRs and Gα proteins (except for Gs), 29% of the receptors coupled to only one family, whereas others displayed more promiscuity by coupling to 2, 3, or 4 families (36%, 25%, and 10%, respectively).
16. F2R (Proteinase-activated receptor 1) up-regulates GNA12 by binding.
  Evidence (PMID 22972936; Homo sapiens): Par1 acts through g12/13 and rho gtpase to inhibit the lats1/2 kinase.
17. F2R (Proteinase-activated receptor 1) up-regulates the activity of GNA12 by binding.
  Evidence (PMID 31160049; Homo sapiens, HEK-293A cell; GPCR-Ga dataset): Here we systematically quantified ligand-induced interactions between 148 GPCRs and all 11 unique G alpha subunit C-termini. For each receptor, we probed chimeric G alpha subunit activation via a transforming growth factor-alpha (TGF alpha) shedding response in HEK293 cells lacking endogenous Gq/11- and G12/13- signaling.   We defined positive coupling if any member of the subfamily scored LogRAi ≥ -1 and negative coupling if all of the members scored LogRAi < -1 (Figure 3A-B). ROC analysis gives AUC = 0.78 (Figure S4A) when considering high-confidence known coupling data and suggested a threshold of LogRAi ≥ -1.0 for defining true couplings.   The score associated to this interaction has a LogRAi ≥ -1.0.
18. F2RL1 (Proteinase-activated receptor 2) up-regulates the activity of GNA12 by binding.
  Evidence (PMID 35302493; Homo sapiens, HEK-293A cell; Subtype(s): G12; Source: Bouvier; Cell line: HEK293T (Bouvier); % of 1' G protein subtype (GproteinDb merged): 100%): This study describes the development and validation of a genetically encoded ebBRET-based biosensor platform allowing live-cell mapping of GPCR-G protein coupling preferences covering 12 heterotrimeric G proteins. Profiling of 100 therapeutically relevant human GPCRs resulted in 1500 pathway-specific concentration-response curves and revealed a great diversity of coupling profiles ranging from exquisite selectivity to broad promiscuity.In our dataset, which is the first using unmodified GPCRs and Gα proteins (except for Gs), 29% of the receptors coupled to only one family, whereas others displayed more promiscuity by coupling to 2, 3, or 4 families (36%, 25%, and 10%, respectively).
19. F2RL2 (Proteinase-activated receptor 3) up-regulates the activity of GNA12 by binding.
  Evidence (PMID 31160049; Homo sapiens, HEK-293A cell; GPCR-Ga dataset): Here we systematically quantified ligand-induced interactions between 148 GPCRs and all 11 unique G alpha subunit C-termini. For each receptor, we probed chimeric G alpha subunit activation via a transforming growth factor-alpha (TGF alpha) shedding response in HEK293 cells lacking endogenous Gq/11- and G12/13- signaling.   We defined positive coupling if any member of the subfamily scored LogRAi ≥ -1 and negative coupling if all of the members scored LogRAi < -1 (Figure 3A-B). ROC analysis gives AUC = 0.78 (Figure S4A) when considering high-confidence known coupling data and suggested a threshold of LogRAi ≥ -1.0 for defining true couplings.   The score associated to this interaction has a LogRAi ≥ -1.0.
20. F2RL3 (Proteinase-activated receptor 4) up-regulates GNA12 by binding.
  Evidence (PMID 22318735; Homo sapiens): Upon proteolysis, the newly formed n terminus acts as a tethered ligand that activates the receptor and initiates signaling cascades through multiple g proteins (galfaq, galfai, and galfa12/13).
21. FFAR1 (Free fatty acid receptor 1) up-regulates the activity of GNA12 by binding.
  Evidence (PMID 31160049; Homo sapiens, HEK-293A cell; GPCR-Ga dataset): Here we systematically quantified ligand-induced interactions between 148 GPCRs and all 11 unique G alpha subunit C-termini. For each receptor, we probed chimeric G alpha subunit activation via a transforming growth factor-alpha (TGF alpha) shedding response in HEK293 cells lacking endogenous Gq/11- and G12/13- signaling.   We defined positive coupling if any member of the subfamily scored LogRAi ≥ -1 and negative coupling if all of the members scored LogRAi < -1 (Figure 3A-B). ROC analysis gives AUC = 0.78 (Figure S4A) when considering high-confidence known coupling data and suggested a threshold of LogRAi ≥ -1.0 for defining true couplings.   The score associated to this interaction has a LogRAi ≥ -1.0.
22. FFAR2 (Free fatty acid receptor 2) up-regulates the activity of GNA12 by binding.
  Evidence (PMID 31160049; Homo sapiens; GPCR-Ga dataset): Here we systematically quantified ligand-induced interactions between 148 GPCRs and all 11 unique G alpha subunit C-termini. For each receptor, we probed chimeric G alpha subunit activation via a transforming growth factor-alpha (TGF alpha) shedding response in HEK293 cells lacking endogenous Gq/11- and G12/13- signaling.   We defined positive coupling if any member of the subfamily scored LogRAi ≥ -1 and negative coupling if all of the members scored LogRAi < -1 (Figure 3A-B). ROC analysis gives AUC = 0.78 (Figure S4A) when considering high-confidence known coupling data and suggested a threshold of LogRAi ≥ -1.0 for defining true couplings.   The score associated to this interaction has a LogRAi ≥ -1.0.
23. FFAR3 (Free fatty acid receptor 3) up-regulates the activity of GNA12 by binding.
  Evidence (PMID 31160049; Homo sapiens, HEK-293A cell; GPCR-Ga dataset): Here we systematically quantified ligand-induced interactions between 148 GPCRs and all 11 unique G alpha subunit C-termini. For each receptor, we probed chimeric G alpha subunit activation via a transforming growth factor-alpha (TGF alpha) shedding response in HEK293 cells lacking endogenous Gq/11- and G12/13- signaling.   We defined positive coupling if any member of the subfamily scored LogRAi ≥ -1 and negative coupling if all of the members scored LogRAi < -1 (Figure 3A-B). ROC analysis gives AUC = 0.78 (Figure S4A) when considering high-confidence known coupling data and suggested a threshold of LogRAi ≥ -1.0 for defining true couplings.   The score associated to this interaction has a LogRAi ≥ -1.0.
  Evidence (PMID 35302493; Homo sapiens, HEK-293A cell; Subtype(s): G12; Source: Bouvier; Cell line: HEK293T (Bouvier); % of 1' G protein subtype (GproteinDb merged): 86%): This study describes the development and validation of a genetically encoded ebBRET-based biosensor platform allowing live-cell mapping of GPCR-G protein coupling preferences covering 12 heterotrimeric G proteins. Profiling of 100 therapeutically relevant human GPCRs resulted in 1500 pathway-specific concentration-response curves and revealed a great diversity of coupling profiles ranging from exquisite selectivity to broad promiscuity.In our dataset, which is the first using unmodified GPCRs and Gα proteins (except for Gs), 29% of the receptors coupled to only one family, whereas others displayed more promiscuity by coupling to 2, 3, or 4 families (36%, 25%, and 10%, respectively).
24. FZD3 (Frizzled-3) up-regulates GNA12 by binding.
  Evidence (PMID 14977528; Homo sapiens): Gpcrs signal through four relatively small families of galfa proteins (galfas, galfai/o, galfaq, and galfa12/13), and if fzd receptors are classic gpcrs, they should signal through one of these four galfa families.
25. GALR2 (Galanin receptor type 2) up-regulates the activity of GNA12 by binding.
  Evidence (PMID 31160049; Homo sapiens; GPCR-Ga dataset): Here we systematically quantified ligand-induced interactions between 148 GPCRs and all 11 unique G alpha subunit C-termini. For each receptor, we probed chimeric G alpha subunit activation via a transforming growth factor-alpha (TGF alpha) shedding response in HEK293 cells lacking endogenous Gq/11- and G12/13- signaling.   We defined positive coupling if any member of the subfamily scored LogRAi ≥ -1 and negative coupling if all of the members scored LogRAi < -1 (Figure 3A-B). ROC analysis gives AUC = 0.78 (Figure S4A) when considering high-confidence known coupling data and suggested a threshold of LogRAi ≥ -1.0 for defining true couplings.   The score associated to this interaction has a LogRAi ≥ -1.0.
26. GHSR (Growth hormone secretagogue receptor type 1) up-regulates the activity of GNA12 by binding.
  Evidence (PMID 35302493; Homo sapiens, HEK-293A cell; Subtype(s): G12; Source: Bouvier; Cell line: HEK293T (Bouvier); % of 1' G protein subtype (GproteinDb merged): 100%): This study describes the development and validation of a genetically encoded ebBRET-based biosensor platform allowing live-cell mapping of GPCR-G protein coupling preferences covering 12 heterotrimeric G proteins. Profiling of 100 therapeutically relevant human GPCRs resulted in 1500 pathway-specific concentration-response curves and revealed a great diversity of coupling profiles ranging from exquisite selectivity to broad promiscuity.In our dataset, which is the first using unmodified GPCRs and Gα proteins (except for Gs), 29% of the receptors coupled to only one family, whereas others displayed more promiscuity by coupling to 2, 3, or 4 families (36%, 25%, and 10%, respectively).
27. GPR183 (G protein-coupled receptor 183) up-regulates the activity of GNA12 by binding.
  Evidence (PMID 31160049; Homo sapiens, HEK-293A cell; GPCR-Ga dataset): Here we systematically quantified ligand-induced interactions between 148 GPCRs and all 11 unique G alpha subunit C-termini. For each receptor, we probed chimeric G alpha subunit activation via a transforming growth factor-alpha (TGF alpha) shedding response in HEK293 cells lacking endogenous Gq/11- and G12/13- signaling.   We defined positive coupling if any member of the subfamily scored LogRAi ≥ -1 and negative coupling if all of the members scored LogRAi < -1 (Figure 3A-B). ROC analysis gives AUC = 0.78 (Figure S4A) when considering high-confidence known coupling data and suggested a threshold of LogRAi ≥ -1.0 for defining true couplings.   The score associated to this interaction has a LogRAi ≥ -1.0.
  Evidence (PMID 35302493; Homo sapiens, HEK-293A cell; Subtype(s): G12; Source: Bouvier; Cell line: HEK293T (Bouvier); % of 1' G protein subtype (GproteinDb merged): 87%): This study describes the development and validation of a genetically encoded ebBRET-based biosensor platform allowing live-cell mapping of GPCR-G protein coupling preferences covering 12 heterotrimeric G proteins. Profiling of 100 therapeutically relevant human GPCRs resulted in 1500 pathway-specific concentration-response curves and revealed a great diversity of coupling profiles ranging from exquisite selectivity to broad promiscuity.In our dataset, which is the first using unmodified GPCRs and Gα proteins (except for Gs), 29% of the receptors coupled to only one family, whereas others displayed more promiscuity by coupling to 2, 3, or 4 families (36%, 25%, and 10%, respectively).
28. GPR35 (G protein-coupled receptor 35) up-regulates the activity of GNA12 by binding.
  Evidence (PMID 31142646; Homo sapiens, HEK-293A cell; Subtype(s): Gi1; Source: Bouvier, Lambert; Cell line: HEK293T (Bouvier); HEK293 (Lambert); % of 1' G protein subtype (GproteinDb merged): 100%): Here, we directly assess coupling between 14 representative GPCRs and 16 Gα subunits, including one wild-type Gα subunit from each of the four families and 12 chimeras with exchanged C termini. We use a sensitive bioluminescence resonance energy transfer (BRET) assay that provides control over both ligand and nucleotide binding, and allows direct comparison across G protein families. We find that the Gs- and Gq-coupled receptors we studied are relatively promiscuous and always couple to some extent to Gi1 heterotrimers. In contrast, Gi-coupled receptors are more selective. Our results with Gα subunit chimeras show that the Gα C terminus is important for coupling selectivity, but no more so than the Gα subunit core.
  Evidence (PMID 31160049; Homo sapiens, HEK-293A cell; GPCR-Ga dataset): Here we systematically quantified ligand-induced interactions between 148 GPCRs and all 11 unique G alpha subunit C-termini. For each receptor, we probed chimeric G alpha subunit activation via a transforming growth factor-alpha (TGF alpha) shedding response in HEK293 cells lacking endogenous Gq/11- and G12/13- signaling.   We defined positive coupling if any member of the subfamily scored LogRAi ≥ -1 and negative coupling if all of the members scored LogRAi < -1 (Figure 3A-B). ROC analysis gives AUC = 0.78 (Figure S4A) when considering high-confidence known coupling data and suggested a threshold of LogRAi ≥ -1.0 for defining true couplings.   The score associated to this interaction has a LogRAi ≥ -1.0.
29. GPR68 (G protein-coupled receptor 68) up-regulates the activity of GNA12 by binding.
  Evidence (PMID 35302493; Homo sapiens, HEK-293A cell; Subtype(s): G12; Source: Bouvier; Cell line: HEK293T (Bouvier); % of 1' G protein subtype (GproteinDb merged): 92%): This study describes the development and validation of a genetically encoded ebBRET-based biosensor platform allowing live-cell mapping of GPCR-G protein coupling preferences covering 12 heterotrimeric G proteins. Profiling of 100 therapeutically relevant human GPCRs resulted in 1500 pathway-specific concentration-response curves and revealed a great diversity of coupling profiles ranging from exquisite selectivity to broad promiscuity.In our dataset, which is the first using unmodified GPCRs and Gα proteins (except for Gs), 29% of the receptors coupled to only one family, whereas others displayed more promiscuity by coupling to 2, 3, or 4 families (36%, 25%, and 10%, respectively).
30. HCRTR1 (Orexin/Hypocretin receptor type 1) up-regulates the activity of GNA12 by binding.
  Evidence (PMID 31160049; Homo sapiens, HEK-293A cell; GPCR-Ga dataset): Here we systematically quantified ligand-induced interactions between 148 GPCRs and all 11 unique G alpha subunit C-termini. For each receptor, we probed chimeric G alpha subunit activation via a transforming growth factor-alpha (TGF alpha) shedding response in HEK293 cells lacking endogenous Gq/11- and G12/13- signaling.   We defined positive coupling if any member of the subfamily scored LogRAi ≥ -1 and negative coupling if all of the members scored LogRAi < -1 (Figure 3A-B). ROC analysis gives AUC = 0.78 (Figure S4A) when considering high-confidence known coupling data and suggested a threshold of LogRAi ≥ -1.0 for defining true couplings.   The score associated to this interaction has a LogRAi ≥ -1.0.
31. HCRTR2 (Orexin receptor type 2) up-regulates the activity of GNA12 by binding.
  Evidence (PMID 35302493; Homo sapiens, HEK-293A cell; Subtype(s): G12; Source: Bouvier; Cell line: HEK293T (Bouvier); % of 1' G protein subtype (GproteinDb merged): 73%): This study describes the development and validation of a genetically encoded ebBRET-based biosensor platform allowing live-cell mapping of GPCR-G protein coupling preferences covering 12 heterotrimeric G proteins. Profiling of 100 therapeutically relevant human GPCRs resulted in 1500 pathway-specific concentration-response curves and revealed a great diversity of coupling profiles ranging from exquisite selectivity to broad promiscuity.In our dataset, which is the first using unmodified GPCRs and Gα proteins (except for Gs), 29% of the receptors coupled to only one family, whereas others displayed more promiscuity by coupling to 2, 3, or 4 families (36%, 25%, and 10%, respectively).
32. HRH1 (Histamine H1 receptor) up-regulates the activity of GNA12 by binding.
  Evidence (PMID 35302493; Homo sapiens, HEK-293A cell; Subtype(s): G12; Source: Bouvier; Cell line: HEK293T (Bouvier); % of 1' G protein subtype (GproteinDb merged): 24%): This study describes the development and validation of a genetically encoded ebBRET-based biosensor platform allowing live-cell mapping of GPCR-G protein coupling preferences covering 12 heterotrimeric G proteins. Profiling of 100 therapeutically relevant human GPCRs resulted in 1500 pathway-specific concentration-response curves and revealed a great diversity of coupling profiles ranging from exquisite selectivity to broad promiscuity.In our dataset, which is the first using unmodified GPCRs and Gα proteins (except for Gs), 29% of the receptors coupled to only one family, whereas others displayed more promiscuity by coupling to 2, 3, or 4 families (36%, 25%, and 10%, respectively).
33. HRH2 (Histamine H2 receptor) up-regulates the activity of GNA12 by binding.
  Evidence (PMID 35302493; Homo sapiens, HEK-293A cell; Subtype(s): G12; Source: Bouvier; Cell line: HEK293T (Bouvier); % of 1' G protein subtype (GproteinDb merged): 19%): This study describes the development and validation of a genetically encoded ebBRET-based biosensor platform allowing live-cell mapping of GPCR-G protein coupling preferences covering 12 heterotrimeric G proteins. Profiling of 100 therapeutically relevant human GPCRs resulted in 1500 pathway-specific concentration-response curves and revealed a great diversity of coupling profiles ranging from exquisite selectivity to broad promiscuity.In our dataset, which is the first using unmodified GPCRs and Gα proteins (except for Gs), 29% of the receptors coupled to only one family, whereas others displayed more promiscuity by coupling to 2, 3, or 4 families (36%, 25%, and 10%, respectively).
34. HTR2C (5-hydroxytryptamine receptor 2C) up-regulates the activity of GNA12 by binding.
  Evidence (PMID 31160049; Homo sapiens; GPCR-Ga dataset): Here we systematically quantified ligand-induced interactions between 148 GPCRs and all 11 unique G alpha subunit C-termini. For each receptor, we probed chimeric G alpha subunit activation via a transforming growth factor-alpha (TGF alpha) shedding response in HEK293 cells lacking endogenous Gq/11- and G12/13- signaling.   We defined positive coupling if any member of the subfamily scored LogRAi ≥ -1 and negative coupling if all of the members scored LogRAi < -1 (Figure 3A-B). ROC analysis gives AUC = 0.78 (Figure S4A) when considering high-confidence known coupling data and suggested a threshold of LogRAi ≥ -1.0 for defining true couplings.   The score associated to this interaction has a LogRAi ≥ -1.0.
  Evidence (PMID 35302493; Homo sapiens, HEK-293A cell; Subtype(s): G12; Source: Bouvier; Cell line: HEK293T (Bouvier); % of 1' G protein subtype (GproteinDb merged): 84%): This study describes the development and validation of a genetically encoded ebBRET-based biosensor platform allowing live-cell mapping of GPCR-G protein coupling preferences covering 12 heterotrimeric G proteins. Profiling of 100 therapeutically relevant human GPCRs resulted in 1500 pathway-specific concentration-response curves and revealed a great diversity of coupling profiles ranging from exquisite selectivity to broad promiscuity.In our dataset, which is the first using unmodified GPCRs and Gα proteins (except for Gs), 29% of the receptors coupled to only one family, whereas others displayed more promiscuity by coupling to 2, 3, or 4 families (36%, 25%, and 10%, respectively).